A compound

Properties
Formula: C21H24O6
Exact mass: 372.1573
Mol weight: 372.41

Classification
Phytochemical compounds > Phenylpropanoids > Lignans > Neolignans

This compound is Kadsurin A.
KEGG compound C10640

Cross-references
CAS: 99340-07-5
PubChem: 12823
KNApSAcK: C00002610
NIKKAJI: J710.295J
